# etheroleic acid synthase
KEGG ortholog K27599
Symbol: DES
EC: 4.2.1.183

Reactions catalysed:
- (9Z,11E)-(13S)-13-Hydroperoxyoctadeca-9,11-dienoic acid <=> (9Z,11E)-12-[(1E)-Hex-1-en-1-yloxy]dodeca-9,11-dienoic acid + H2O (R13321)

Pathways:
- Linoleic acid metabolism (map00591)
- Metabolic pathways (map01100)

Functional classification:
- Enzymes > 4. Lyases > 4.2  Carbon-oxygen lyases > 4.2.1  Hydro-lyases > 4.2.1.183  etheroleic acid synthase

References:
- Stumpe M et al. Divinyl ether synthesis in garlic bulbs. J Exp Bot 59:907-15 (2008) doi:10.1093/jxb/ern010
